Data on one enzyme class from the literature (BRENDA) (part 2 of 2)
Reaction: beta-D-4-deoxy-DELTA4-GlcAp-(1->3)-beta-D-GalNAc6S + H2O = 5-dehydro-4-deoxy-D-glucuronate + N-acetyl-beta-D-galactosamine-6-O-sulfate

Subunits:
- three-dimensional structure analysis, overview; Pedobacter heparinus [Nakamichi 2014]
- monomer (1 * 43000, SDS-PAGE); Streptococcus agalactiae, Streptococcus pneumoniae, Streptococcus pyogenes [Maruyama 2009]
- monomer (1 * 46079, calculated from sequence); Streptococcus pneumoniae [Maruyama 2009]
- monomer (1 * 46100, calculated from sequence); Streptococcus pyogenes [Maruyama 2009]
- monomer (1 * 46587, calculated from sequence); Streptococcus agalactiae [Maruyama 2009]

Molecular weight:
- 43000 Da (1 * 43000, SDS-PAGE); Streptococcus agalactiae, Streptococcus pneumoniae, Streptococcus pyogenes [Maruyama 2009]
- 46079 Da (1 * 46079, calculated from sequence); Streptococcus pneumoniae [Maruyama 2009]
- 46100 Da (1 * 46100, calculated from sequence); Streptococcus pyogenes [Maruyama 2009]
- 46587 Da (1 * 46587, calculated from sequence); Streptococcus agalactiae [Maruyama 2009]

pH optimum:
- 5.5 (in 20 mM potassium phosphate); Streptococcus agalactiae, Streptococcus pneumoniae, Streptococcus pyogenes [Maruyama 2009]
- 6.6 (assay at); Clostridium perfringens [Jongkees 2014]
- 7.5 (assay at); Streptococcus agalactiae, Streptococcus pneumoniae, Streptococcus pyogenes, Bacillus sp. (in: Bacteria), Pedobacter heparinus [Maruyama 2009, Nakamichi 2011, Nakamichi 2014]

Temperature optimum:
- 30 °C (assay at); Streptococcus agalactiae, Streptococcus pneumoniae, Streptococcus pyogenes, Bacillus sp. (in: Bacteria), Pedobacter heparinus [Maruyama 2009, Nakamichi 2011, Nakamichi 2014]
- 37 °C; Streptococcus agalactiae, Streptococcus pneumoniae, Streptococcus pyogenes [Maruyama 2009]
- 37 °C (assay at); Clostridium perfringens [Jongkees 2014]

Thermal stability:
- 45 °C (20 mM Tris-HCl (pH 7.5), 5 min, 50% loss of activity); Streptococcus agalactiae, Streptococcus pneumoniae, Streptococcus pyogenes [Maruyama 2009]

Crystal structure:
- hanging-drop vapor-diffusion method, crystal structure at 1.75 A resolution; Streptococcus agalactiae [Maruyama 2009]
- purified recombinant wild-type enzyme, sitting drop vapor diffusion method, mixing of 0..001 ml of 10 mg/ml protein in n 20 mM Tris-HCl, pH 7.5, 1 mM dithiothreitol, and 1 mM EDTA, with 0.001 ml of reservoir solution containing 25% PEG 6000, 0.1 M HEPES, pH 7.5, and 0.1 M lithium chloride, 20°C, 2 months, X-ray diffraction structure determination and analysis at 1.3 A resolution, molecular replacement; Pedobacter heparinus [Nakamichi 2014]
- sitting-drop vapor-diffusion method; Streptococcus agalactiae [Nakamichi 2011]

Cloning:
- expression in Escherichia coli; Streptococcus agalactiae, Streptococcus pneumoniae, Streptococcus pyogenes [Maruyama 2009, Nakamichi 2011]
- gene Phep_2238, DNA and amino acid sequence determination and analysis, sequence comparisons, expression in Escherichia coli strain BL21(DE3); Pedobacter heparinus [Nakamichi 2014]
- gene Phep_2649, DNA and amino acid sequence determination and analysis, sequence comparisons, expression in Escherichia coli strain BL21(DE3); Pedobacter heparinus [Nakamichi 2014]
- gene Phep_2830, DNA and amino acid sequence determination and analysis, sequence comparisons, expression of tagged wild-type and mutant enzymes in Escherichia coli strain BL21(DE3); Pedobacter heparinus [Nakamichi 2014]
- sequence comparisons; Bacillus sp. (in: Bacteria) [Nakamichi 2014]
- sequence comparisons, recombinant expression in Escherichia coli; Streptococcus pneumoniae, Streptococcus pyogenes [Nakamichi 2014]
- sequence comparisons, recombinant expression of wild-type and mutant enzymes in Escherichia coli; Streptococcus agalactiae [Nakamichi 2014]

Purification:
- recombinant enzyme from Escherichia coli; Streptococcus pneumoniae, Streptococcus pyogenes [Nakamichi 2014]
- recombinant tagged wild-type and mutant enzymes from Escherichia coli strain BL21(DE3) by affinity chromatography to near homogeneity; Pedobacter heparinus [Nakamichi 2014]
- recombinant wild-type and mutant enzymes from Escherichia coli; Streptococcus agalactiae [Nakamichi 2014]

Enzyme: EC 3.2.1.180: unsaturated chondroitin disaccharide hydrolase.
Names used:
- Phep_2238; Pedobacter heparinus [Nakamichi 2014]
- Phep_2649; Pedobacter heparinus [Nakamichi 2014]
- Phep_2830; Pedobacter heparinus [Nakamichi 2014]
- SagUGL; Streptococcus agalactiae [Maruyama 2009, Nakamichi 2014]
- SpnUGL; Streptococcus pneumoniae [Maruyama 2009, Nakamichi 2014]
- SpyUGL; Streptococcus pyogenes [Maruyama 2009, Nakamichi 2014]
- UGL; Clostridium perfringens, Streptococcus pneumoniae, Streptococcus pyogenes, Bacillus sp. (in: Bacteria), Streptococcus agalactiae, Pedobacter heparinus, Bacillus sp. GL1 [Jongkees 2014, Nakamichi 2014, Xiong 2017]
- UGL (ambiguous); Streptococcus agalactiae [Nakamichi 2011]
- unsaturated glucuronyl hydrolase; Clostridium perfringens, Streptococcus pneumoniae, Streptococcus pyogenes, Bacillus sp. (in: Bacteria), Streptococcus agalactiae, Pedobacter heparinus, Bacillus sp. GL1 [Jongkees 2014, Nakamichi 2014, Xiong 2017]

References:
[Maruyama 2009] Maruyama, Y.; Nakamichi, Y.; Itoh, T.; Mikami, B.; Hashimoto, W.; Murata, K. Substrate spcificity of streptococcal unsaturated glucuronyl hydrolases for sulfated glycosaminoglycan (2009), J. Biol. Chem., 284, 18059-18069.
[Nakamichi 2011] Nakamichi, Y.; Maruyama, Y.; Mikami, B.; Hashimoto, W.; Murata, K. Structural determinants in streptococcal unsaturated glucuronyl hydrolase for recognition of glycosaminoglycan sulfate groups (2011), J. Biol. Chem., 286, 6262-6271.
[Jongkees 2014] Jongkees, S.A.; Yoo, H.; Withers, S.G. Mechanistic insights from substrate preference in unsaturated glucuronyl hydrolase (2014), ChemBioChem, 15, 124-134.
[Nakamichi 2014] Nakamichi, Y.; Mikami, B.; Murata, K.; Hashimoto, W. Crystal structure of a bacterial unsaturated glucuronyl hydrolase with specificity for heparin (2014), J. Biol. Chem., 289, 4787-4797.
[Xiong 2017] Xiong, J.; Xu, D. Insights into the catalytic mechanism of unsaturated glucuronyl hydrolase of Bacillus sp. GL1 (2017), J. Phys. Chem. B, 121, 931-941 .